phosphorelay signal transduction system basS / basR (SALTY)
Organism: Salmonella enterica subsp. enterica serovar Typhimurium str. LT2
Type: Gene Ontology causal activity model
Gene products: arnA, arnB, arnC, arnD, arnE, arnF, arnT, basR, basS, udg

Activities:
1. phosphorelay sensor kinase activity, enabled by basS [PMID 10480935]
   input: basR [PMID 12676988]
   occurs in: plasma membrane [GO_REF:0000033, GO_REF:0000044]
   part of: phosphorelay signal transduction system [GO_REF:0000033]
   directly positively regulates (+) step 2 (basR phosphorelay response regulator activity) [PMID 10480935]

2. phosphorelay response regulator activity, enabled by basR [PMID 12676988]
   input: arnB [PMID 10480935]; arnA [GO_REF:0000024]; arnC [PMID 10480935]; arnD [PMID 10480935]; udg [GO_REF:0000024]; arnE [GO_REF:0000033]; arnF [GO_REF:0000033]; arnT [PMID 11535604]
   occurs in: cytosol [GO_REF:0000033]
   part of: regulation of DNA-templated transcription (part of response to antibiotic (part of phosphorelay signal transduction system)) [PMID 10480935]
   indirectly positively regulates (+) step 10 (arnB transaminase activity) [PMID 12676988]; step 9 (arnC undecaprenyl-phosphate 4-deoxy-4-formamido-L-arabinose transferase activity) [PMID 12676988]; step 8 (arnE transmembrane transporter activity) [PMID 12676988]; step 7 (arnF transmembrane transporter activity) [PMID 12676988]; step 6 (arnA UDP-glucuronate decarboxylase activity) [PMID 12676988]; step 5 (arnD undecaprenyl-phosphate 4-deoxy-4-formamido-L-arabinose transferase activity) [PMID 12676988]; step 4 (arnT 4-amino-4-deoxy-L-arabinose transferase activity) [PMID 12676988]; step 3 (udg UDP-glucose 6-dehydrogenase activity) [PMID 12676988]

3. UDP-glucose 6-dehydrogenase activity, enabled by udg [GO_REF:0000024, GO_REF:0000033]
   part of: beta-L-Ara4N-lipid A biosynthetic process [PMID 17928292]

4. 4-amino-4-deoxy-L-arabinose transferase activity, enabled by arnT [PMID 11535604]
   occurs in: periplasmic side of plasma membrane [PMID 11535604]
   part of: beta-L-Ara4N-lipid A biosynthetic process [PMID 17928292]

5. undecaprenyl-phosphate 4-deoxy-4-formamido-L-arabinose transferase activity, enabled by arnD [PMID 37782650]
   part of: beta-L-Ara4N-lipid A biosynthetic process [PMID 17928292]

6. UDP-glucuronate decarboxylase activity, enabled by arnA [GO_REF:0000024]
   part of: beta-L-Ara4N-lipid A biosynthetic process [PMID 17928292]

7. transmembrane transporter activity, enabled by arnF [GO_REF:0000033]
   part of: transmembrane transport (part of beta-L-Ara4N-lipid A biosynthetic process) [GO_REF:0000033]

8. transmembrane transporter activity, enabled by arnE [GO_REF:0000033]
   part of: transmembrane transport (part of beta-L-Ara4N-lipid A biosynthetic process) [GO_REF:0000033]

9. undecaprenyl-phosphate 4-deoxy-4-formamido-L-arabinose transferase activity, enabled by arnC [GO_REF:0000033]
   part of: 4-amino-4-deoxy-alpha-L-arabinopyranosyl undecaprenyl phosphate biosynthetic process (part of beta-L-Ara4N-lipid A biosynthetic process) [GO_REF:0000041, GO_REF:0000104]

10. transaminase activity, enabled by arnB [PMID 24460375]
   part of: beta-L-Ara4N-lipid A biosynthetic process [PMID 17928292]